Left side:
- (2S)-hydroxybutanoate [(S)-2-hydroxybutyrate]: CHEBI:73709; formula C4H7O3, charge -1; SMILES CC[C@H](O)C(=O)[O-]
- NAD(+) [NAD(1−)]: CHEBI:57540; formula C21H26N7O14P2, charge -1; SMILES NC(=O)c1ccc[n+]([C@@H]2O[C@H](COP(=O)([O-])OP(=O)([O-])OC[C@H]3O[C@@H](n4cnc5c(N)ncnc54)[C@H](O)[C@@H]3O)[C@@H](O)[C@H]2O)c1
Right side:
- 2-oxobutanoate: CHEBI:16763; formula C4H5O3, charge -1; SMILES CCC(=O)C(=O)[O-]
- NADH [NADH(2−)]: CHEBI:57945; formula C21H27N7O14P2, charge -2; SMILES NC(=O)C1=CN([C@@H]2O[C@H](COP(=O)([O-])OP(=O)([O-])OC[C@H]3O[C@@H](n4cnc5c(N)ncnc54)[C@H](O)[C@@H]3O)[C@@H](O)[C@H]2O)C=CC1
- H(+) [hydron]: CHEBI:15378; formula H, charge 1; SMILES [H+]
Reaction SMILES (left to right): CC[C@H](O)C(=O)[O-].NC(=O)C1=CC=C[N+]([C@@H]2O[C@H](COP(=O)([O-])OP(=O)([O-])OC[C@H]3O[C@@H](N4C=NC5=C4N=CN=C5N)[C@H](O)[C@@H]3O)[C@@H](O)[C@H]2O)=C1>>CCC(=O)C(=O)[O-].NC(=O)C1=CN([C@@H]2O[C@H](COP(=O)([O-])OP(=O)([O-])OC[C@H]3O[C@@H](N4C=NC5=C4N=CN=C5N)[C@H](O)[C@@H]3O)[C@@H](O)[C@H]2O)C=CC1.[H+]
Status: approved, chemically balanced.

Literature: PMID:13743238

These participants make up RHEA:36371: (2S)-hydroxybutanoate + NAD(+) = 2-oxobutanoate + NADH + H(+)
Gene Ontology function: GO:0102443 L-2-hydroxycarboxylate dehydrogenase (NAD+) activity
Cross-references: KEGG R01000
Specific form of: a (2S)-2-hydroxycarboxylate + NAD(+) = a 2-oxocarboxylate + NADH + H(+) (RHEA:34555)
